Pathway figure: Aripiprazole-target-disease-pathway network and molecular docking results of aripiprazole with core targets
Paper: Exploring the potential pharmacological mechanism of aripiprazole against hyperprolactinemia based on network pharmacology and molecular docking. Lei Yang, et al. Schizophrenia (Heidelb). 2024;10(1). PMC11544107, F5
Candidate Homo sapiens genes, from OCR of the figure and alias matching: RET, HCN4, AK3, EGLN1, FYN, HT, HRH2, ACHE, SSTR2, LYN, KCNH2, ABCG2, OPRD1, HTR1E, ESR2, OPRM1, HCN1, GALR3, ALB, CSF1R, OPRK1, SGPL1, GRM2, BTK, RIPK2, FGFR1, HRH1, NR2F2, HRH4, SLC22A1, IRAK4, KDM4B, CHRM1, TACR2, CHRM3, CHRM2, ABCC1, SLC6A3, HTR2C, HTR1B, DRD4, ADRA1B, DRD3, ABCB1, HTR7, DRD2, ADRB2, DRD1, CYP3A4, MAOB, TNF, ADRA1A, DRD5, ADRB1, CYP2D6, ADRA2B, HTR2A, ADRA2C, HTR1A, HTR1D, HTR6

Caption: Aripiprazole target-disease pathway network. The left orange reversed triangle represents aripiprazole, green circles represent drug targets, the right blue triangle represents hyperprolactinemia, yellow diamonds represent pathways, and pink rectangles represent common genes
